Automatic matches of the figure's words to Homo sapiens gene names (unchecked): MAPK14, MAPK11, MAPK13, MAPK12, MAPK3, MAPK8, MAPK1, MAPK9, MAPK10, MAK

Caption: The dual role of p38 MAPK in tumorigenesis. (A) p38-dependent cellular. processes can be classified on the basis of the role they play during tumorigenesis. (B) p38 inhibits oncogenic transformation and promotes the progression of tumors in late stages of the disease. This figure was created using Servier Medical Art templates, which are licensed under a Creative Commons Attribution 3.0 Unported License; https://smart.servier.com.
Paper: The p38 Pathway: From Biology to Cancer Therapy. Adrián Martínez-Limón, et al. Int J Mol Sci. 2020 Mar;21(6):1913. PMC7139330, F2
Pathway figure: Dual role of p38 MAPK in tumorigenesis
